Reaction: 7,8-dihydroneopterin 3'-triphosphate 2'-epimerase
KEGG reaction R11082

Equation
7,8-Dihydroneopterin 3'-triphosphate <=> 7,8-Dihydromonapterin 3'-triphosphate

Compounds
7,8-Dihydroneopterin 3'-triphosphate (C04895, C9H16N5O13P3)
7,8-Dihydromonapterin 3'-triphosphate (C21094, C9H16N5O13P3)

Substrate-product pairs
7,8-Dihydroneopterin 3'-triphosphate / 7,8-Dihydromonapterin 3'-triphosphate (RC01479)

Pathways
Folate biosynthesis (map00790)

Enzymes
dihydroneopterin triphosphate 2'-epimerase (EC 5.1.99.7)

Orthologs
D-erythro-7,8-dihydroneopterin triphosphate epimerase (folX, K07589): E. coli folX
